MAP10 (Homo sapiens): relations recorded in Comparative Toxicogenomics Database

MAP10 is affected by N(alpha)-methyl-L-tryptophan [PMID 31054353]; aflatoxin B1 [PMID 27153756]; benzo[a]pyrene [PMID 27901495]; bisphenol A [PMID 25181051, 27685785]; cypermethrin [PMID 36063984]; valproic acid [PMID 29154799].